Glycolysis in Thioalkalivibrio sulfidiphilus (strain HL-EbGR7)

Class: Carbohydrate degradation

Sub-pathway: pyruvate from D-glyceraldehyde 3-phosphate
Step 2 of 5: Phosphoglycerate kinase, gene pgk (Tgr7_2891), UniProt B8GP44, EC 2.7.2.3
  (2R)-3-phosphoglycerate + ATP = (2R)-3-phospho-glyceroyl phosphate + ADP [RHEA:14801]
  Location: Cytoplasm
  Evidence for the pathway: by sequence model
Step 4 of 5: Enolase, gene eno (Tgr7_1184), UniProt B8GQ75, EC 4.2.1.11
  (2R)-2-phosphoglycerate = phosphoenolpyruvate + H2O [RHEA:10164]
  Cofactors: Mg(2+)
  Location: Cytoplasm. Secreted. Cell surface
  Function: Catalyzes the reversible conversion of 2-phosphoglycerate (2-PG) into phosphoenolpyruvate (PEP). It is essential for the degradation of carbohydrates via glycolysis.
  Evidence for the pathway: by sequence model
